FcGR-mediated phagocytosis canonical pathway overlaid with related pathways to illustrate integration of various pathways via key regulatory proteins (inset: number of pathways regulated by each protein)
TB-IRIS: Proteomic analysis of in vitro PBMC responses to Mycobacterium tuberculosis and response modulation by dexamethasone. Liam Bell, et al. Exp Mol Pathol. 2017 Apr;102(2):237-246. PMC5446321, F4

FcγR-mediated phagocytosis canonical pathway overlaid with related pathways to illustrate integration of various pathways via key regulatory proteins (inset: number of pathways regulated by each protein).
